dhurrin biosynthesis

Organisms with evidence: Sorghum bicolor
Source: MetaCyc

Identifier: PWY-861
Pathway class: Cyanogenic Glucoside Biosynthesis
Expected taxonomic range: Magnoliopsida
References: PMID 11312134, 10585420

Summary:
Dhurrin is a cyanogenic glucoside produced by seedlings of Sorghum bicolor. It functions as a plant defense compound. [PMID 11312134, 10585420]

Reaction steps:
1. L-tyrosine + oxygen + a reduced [NADPH-hemoprotein reductase] => N-hydroxy-L-tyrosine + H2O + an oxidized [NADPH-hemoprotein reductase] + H+ (EC 1.14.13.41; TYROSINE-N-MONOOXYGENASE-RXN)
   enzyme: L-tyrosine NADPH:oxygen oxidoreductase (N-hydroxylating) [Triglochin maritima], encoded by CYP79E2 (Q9M7B9); inhibited by tetcyclacis
   enzyme: tyrosine N-monooxygenase [Triglochin maritima], encoded by CYP79E1 (Q9M7C0)
   enzyme: tyrosine N-monooxygenase [Sorghum bicolor], encoded by CYP79A1 (Q43135); located in membrane
   enzyme: tyrosine N-monooxygenase [Sinapis alba], encoded by CYP79B1 (O81345)
2. N-hydroxy-L-tyrosine + oxygen + a reduced [NADPH-hemoprotein reductase] => N,N-dihydroxy-L-tyrosine + an oxidized [NADPH-hemoprotein reductase] + H2O (EC 1.14.13.41; RXN-7748)
   enzyme: N-hydroxy-L-tyrosine NADPH: oxygen oxidoreductase (N-hydroxylating) [Triglochin maritima], encoded by CYP79E1 (Q9M7C0); inhibited by tetcyclacis
   enzyme: tyrosine N-monooxygenase [Triglochin maritima], encoded by CYP79E2 (Q9M7B9)
   enzyme: tyrosine N-monooxygenase [Sorghum bicolor], encoded by CYP79A1 (Q43135); located in membrane
   enzyme: tyrosine N-monooxygenase [Sinapis alba], encoded by CYP79B1 (O81345)
3. N,N-dihydroxy-L-tyrosine + H+ => (E)-(4-hydroxyphenyl)acetaldehyde oxime + CO2 + H2O (EC 1.14.13.41; RXN-7749)
   enzyme: N,N-dihydroxy-L-tyrosine carboxy-lyase [Triglochin maritima], encoded by CYP79E1 (Q9M7C0), CYP79E2 (Q9M7B9)
   enzyme: N,N-dihydroxy-L-tyrosine carboxy-lyase [Sorghum bicolor], encoded by CYP79A1 (Q43135); located in membrane
   enzyme: N,N-dihydroxy-L-tyrosine carboxy-lyase [Sinapis alba], encoded by CYP79B1 (O81345)
4. (E)-(4-hydroxyphenyl)acetaldehyde oxime => (Z)-[(4-hydroxyphenyl)acetaldehyde oxime] (RXN-18144)
   enzyme: 4-hydroxyphenylacetaldehyde oxime monooxygenase [Sorghum bicolor], encoded by CYP71E1 (O48958); located in membrane
5. (Z)-[(4-hydroxyphenyl)acetaldehyde oxime] => (4-hydroxyphenyl)acetonitrile + H2O (RXN-12240)
   enzyme: 4-hydroxyphenylacetaldehyde oxime monooxygenase [Sorghum bicolor], encoded by CYP71E1 (O48958); located in membrane
6. (4-hydroxyphenyl)acetonitrile + oxygen + a reduced [NADPH-hemoprotein reductase] => (S)-4-hydroxymandelonitrile + H2O + an oxidized [NADPH-hemoprotein reductase] (EC 1.14.13.42; 1.14.13.42-RXN)
   enzyme: hydroxyphenylacetonitrile 2-monooxygenase [Sorghum bicolor], encoded by CYP71E1 (O48958); located in membrane
7. UDP-α-D-glucose + (S)-4-hydroxymandelonitrile => H+ + UDP + dhurrin (EC 2.4.1.85; RXN-743)
   enzyme: UDP-glucose:p-hydroxymandelonitrile-O-glucosyltransferase [Sorghum bicolor], encoded by UGT85B1 (Q9SBL1)

Genes (6): CYP79E2, CYP79E1, CYP79A1, CYP79B1, CYP71E1, UGT85B1
